Acbd7, Mc4r mouse PMID:26880548
GO-CAM causal activity model. Organism: Mus musculus.
Gene products: Acbd7, Mc4r

Activities:
1. activity of Acbd7 [PMID 26880548]
   occurs in: GABAergic neuron [PMID 26880548]

2. activity of Acbd7 [PMID 26880548]
   occurs in: arcuate nucleus [PMID 26880548]

3. activity of Acbd7 [PMID 26880548]
   is causally upstream of or within G protein-coupled receptor signaling pathway [PMID 26880548]

4. activity of Acbd7 [PMID 26880548]
   is causally upstream of or within leptin-mediated signaling pathway [PMID 26880548]

5. activity of Acbd7 [PMID 26880548]
   is causally upstream of or within energy homeostasis [PMID 26880548]

6. activity of Acbd7 [PMID 26880548]
   is causally upstream of or within response to food [PMID 26880548]

7. activity of Acbd7 [PMID 26880548]
   is causally upstream of or within gene expression [PMID 26880548]

8. activity of Mc4r [PMID 26880548]
   is causally upstream of or within response to food [PMID 26880548]